Thiamine disulfide phosphate, pyridoxine hydrochloride and cyanocobalamin
KEGG drug D04935
Also called: Vitamedin (TN)

## Properties
- Component: Thiamine disulfide phosphate, Pyridoxine hydrochloride, Cyanocobalamin

## Efficacy
- Supplement (B vitamin complex)

## Classification
- Therapeutic category of drugs in Japan > 3  Agents affecting metabolism > 31  Vitamins > 317  Multivitamin preparations > 3179  Others

## Comment
- See
- Therapeutic category: 3179
- Product: D04935<JP>

## Cross-references
- PubChem: 17398223
